AP3B1: pathway-derived functional interactions
Reactome functional interaction network. Organism: Homo sapiens.

AP3B1 is acted on by [expression control] NRF1, PAX5.